One subsystem of OptFlux repository model iAK692, a genome-scale metabolic model of an organism that the file does not name: 2 reactions.

1. Citrate transport via diffusion (extracellular to periplasm)
   citrate [cytosol] -> citrate [extra_organism]

Boundary reactions, extra_organism, leaves the system: citrate.

Subsystem: Citrate exchange